An enzyme

The enzyme described above: Transferred to 1.13.11.84
EC 1.14.99.42
Class: Oxidoreductases > Acting on paired donors, with incorporation or reduction of molecular oxygen > Miscellaneous

## Comment
- Transferred entry: zeaxanthin 7,8-dioxygenase. Now EC 1.13.11.84, crocetin dialdehyde synthase

## History
- EC 1.14.99.42 created 2011, modified 2014, deleted 2017
